pentabromophenol
Neogale vison, Comparative Toxicogenomics Database, MeSH C098189

Interactions in context:
- benzyloxycarbonylleucyl-leucyl-leucine aldehyde inhibits the reaction [pentabromophenol results in decreased expression of and results in decreased stability of TGFBR2 protein] (PMID 28230093)
- methyl-beta-cyclodextrin inhibits the reaction [pentabromophenol results in decreased expression of and results in decreased stability of TGFBR2 protein] (PMID 28230093)
- methyl-beta-cyclodextrin inhibits the reaction [pentabromophenol results in increased degradation of and affects the localization of TGFBR2 protein] (PMID 28230093)
- pentabromophenol results in decreased expression of and results in decreased stability of TGFBR2 protein (PMID 28230093)
- pentabromophenol results in increased degradation of and affects the localization of TGFBR2 protein (PMID 28230093)
